# O1a-O2x:*-P1b:C1b-C1x; P1b-P1b:O1c+*-*+O2x:O1c+O1c+O2b-O1c+O1c+O2x
KEGG reaction class RC03130 (atom-type changes at the reaction centre, the different atoms and the matched atoms)

Substrate-product pairs
  7,8-Dihydroneopterin 2'-phosphate / 7,8-Dihydroneopterin 2',3'-cyclic phosphate

Reactions
  7,8-Dihydroneopterin 2',3'-cyclic phosphate + H2O <=> 7,8-Dihydroneopterin 2'-phosphate (R10345)
